Relations of Homo sapiens GALE in HumanCyc, through Pathway Commons
The pairs below are inferred automatically from reactions and complexes. Any citations are for those, not for the pair itself.

GALE catalyses a step that follows the step catalysed by SLC35A3 [PMID 1730575, 3093474, 10393322, 11117433, 15082721, 15175331 and 2 more]; SLC35B4 [PMID 1730575, 3093474, 10393322, 11117433, 15082721, 15175331 and 2 more]; SLC35D2 [PMID 1730575, 3093474, 10393322, 11117433, 15082721, 15175331 and 2 more].
GALE catalyses a step that precedes the step catalysed by ABO [PMID 2121736, 15175331]; ALG5 [PMID 8280060, 9973283, 10359825, 10801319, 11117433, 15175331]; B3GALNT1 [PMID 10993897, 12023287, 15175331]; B4GALNT1 [PMID 1601877, 1606358, 7961890, 15175331]; B4GALNT3 [PMID 15175331]; B4GALNT4 [PMID 15175331]; GALNT1 [PMID 7592619, 8690719, 15175331]; GALNT10 [PMID 15175331]; GALNT11 [PMID 15175331]; GALNT12 [PMID 15175331]; GALNT13 [PMID 15175331]; GALNT14 [PMID 15175331]; GALNT15 [PMID 15175331]; GALNT16 [PMID 15175331]; GALNT17 [PMID 15175331]; GALNT18 [PMID 15175331]; GALNT2 [PMID 15175331]; GALNT3 [PMID 15175331]; GALNT4 [PMID 15175331]; GALNT5 [PMID 15175331]; GALNT6 [PMID 15175331]; GALNT7 [PMID 15175331]; GALNT8 [PMID 15175331]; GALNT9 [PMID 15175331]; GALNTL6 [PMID 15175331].
GALE catalyses a step that precedes the step catalysed by GBGT1 [PMID 15175331, 23255552]; GYG1 [PMID 8325847, 8602861, 9857012, 9973283, 10801319, 11117433 and 10 more]; GYG2 [PMID 8602861, 8831078, 9346895, 9691087, 9857012, 9973283 and 10 more]; UGCG [PMID 8643456, 9973283, 15175331]; UGDH [PMID 9296457, 9737970, 9973283, 10801319, 11117433, 15044486 and 1 more].